Organism: Homo sapiens
EC: 2.7.4.6, 2.7.13.3
Location: Nucleus; Cytoplasm
General function: Involved in nucleoside diphosphate kinase activity
Specific function: Major role in the synthesis of nucleoside triphosphates other than ATP. Negatively regulates Rho activity by interacting with AKAP13/LBC. Acts as a transcriptional activator of the MYC gene; binds DNA non-specifically (PubMed:8392752). Exhibits histidine protein kinase activity.
Domains: NDK (PF00334)

Reactions
Adenosine triphosphate + nucleoside diphosphate = ADP+nucleoside triphosphate (experimental data)
Adenosine triphosphate + protein L-histidine = ADP+protein N-phospho-L-histidine (experimental data)
reaction R00124 (experimental data)
reaction R00156 (experimental data)
reaction R00330 (experimental data)
reaction R00570 (experimental data)
reaction R00722 (experimental data)
reaction R01137 (experimental data)
reaction R01857 (experimental data)
reaction R02093 (experimental data)
reaction R02326 (experimental data)
reaction R02331 (experimental data)
reaction R03530 (experimental data)

Pathways
Adefovir Dipivoxil Metabolism Pathway (SMP00629); Congenital disorder of glycosylation CDG-IId (SMP00579); GLUT-1 deficiency syndrome (SMP00580); Lactose Synthesis (SMP00444); Purine metabolism (map00230); Pyrimidine metabolism (map00240); Tenofovir Metabolism Pathway (SMP00630)

Associated metabolites
Magnesium; Cytidine triphosphate; Inosine triphosphate; Uridine triphosphate; Uridine 5'-diphosphate; Adenosine triphosphate; dCTP; Deoxyuridine triphosphate; Guanosine diphosphate; dCDP; Guanosine triphosphate; dTDP; ADP; Thymidine 5'-triphosphate; dGTP; dADP; Deoxyadenosine triphosphate; CDP; IDP; dIDP; 2'-Deoxyinosine triphosphate; dGDP; dUDP

Gene Ontology
Biological process: response to drug; transcription, DNA-dependent; cell adhesion; response to cAMP; lactation; negative regulation of apoptotic process; positive regulation of keratinocyte differentiation; positive regulation of epithelial cell proliferation; nucleobase-containing small molecule interconversion; CTP biosynthetic process; GTP biosynthetic process; UTP biosynthetic process; nucleoside triphosphate biosynthetic process; negative regulation of myeloid leukocyte differentiation
Cellular component: cytosol; nucleus; mitochondrion; perinuclear region of cytoplasm; lamellipodium; centrosome; ruffle; intermediate filament
Function: adenyl ribonucleotide binding; binding; catalytic activity; phosphotransferase activity, phosphate group as acceptor; transferase activity; transferase activity, transferring phosphorus-containing groups; nucleoside binding; purine nucleoside binding; adenyl nucleotide binding; atp binding; nucleoside diphosphate kinase activity
Molecular function: DNA binding; nucleoside diphosphate kinase activity; sequence-specific DNA binding transcription factor activity; ATP binding; protein histidine kinase activity; metal ion binding
Process: nucleobase, nucleoside and nucleotide metabolic process; nucleobase, nucleoside, nucleotide and nucleic acid metabolic process; cellular nitrogen compound metabolic process; nitrogen compound metabolic process; metabolic process; pyrimidine nucleotide biosynthetic process; pyrimidine ribonucleoside triphosphate biosynthetic process; ctp biosynthetic process; nucleoside phosphate metabolic process; nucleotide metabolic process; pyrimidine nucleotide metabolic process; purine ribonucleoside triphosphate biosynthetic process; pyrimidine nucleoside triphosphate biosynthetic process; purine nucleoside triphosphate biosynthetic process; purine nucleotide biosynthetic process; gtp biosynthetic process; purine nucleotide metabolic process; utp biosynthetic process

References
PMID 15489334, PMID 19608861, PMID 19413330, PMID 16625196, PMID 1851158, PMID 16442775, PMID 1988104, PMID 8392752, PMID 7488060, PMID 15249197, PMID 19534553, PMID 7658474, PMID 8747457

Protein: Nucleoside diphosphate kinase B (gene NME2, UniProt P22392, HMDBP00112, locus 17q21.3); also called C-myc purine-binding transcription factor PUF, NDK B, NDP kinase B, nm23-H2, Histidine protein kinase NDKB